Reaction: Protein + N6,N6,N6-Trimethyl-L-lysine <-> H2O + Protein N6,N6,N6-trimethyl-L-lysine (SABIO-RK)